Activation of canonical (Wnt–Beta-catenin) pathway
Pancreatic cancer stem cells. Ya-Yun Zhu, et al. Am J Cancer Res. 2015;5(3):894-906. PMC4449425, F2

The activation of canonical (Wnt–β-catenin) pathway. A. In the absence of Wnt β-catenin is conventional phosphorylated by kinases CKI and GSK3 which are components of the destruction complex also consisting of APC and Axin. The β-catenin is subsequently degraded into pieces with no expression of Wnt target genes. B. The binding of Wnt to its receptors Lrp5/6 and Frizzled disintegrates the destruction complex. The interaction of APC and Axin or Dsh through an unknown mechanism puts a halt to the phosphorylation of β-catenins which are therefore accumulated in the cytoplasm and are then translocated into the nucleus and bind to Tcf/Lef, causing the expression of target genes.

Candidate Homo sapiens genes, from OCR of the figure and alias matching: LRP5, LRP6, CTNNB1, APC, GSK3B
